Relations of Homo sapiens LINC00587 in Comparative Toxicogenomics Database, through Pathway Commons

LINC00587 is affected by aflatoxin B1 [PMID 30157460].